One subsystem of OptFlux repository model iCyh755, a genome-scale metabolic model of an organism that the file does not name: 16 reactions and 18 genes.
The model file names no subsystems; reactions are grouped by the subsystem or pathway that their identifiers have in BiGG, VMH, KEGG or MetaCyc, so a group may be only a fragment of its pathway.

- 7,8-Dihydroneopterin 3'-triphosphate → H+ + Triphosphate + 6-Pyruvoyltetrahydropterin in the cytosol. 2-Amino-4-hydroxy-6-(erythro-1,2,3-trihydroxypropyl) (EC 4.2.3.12), encoded by Cyan8802_3683 or Cyan8802_0121.
- H+ + NADPH + 6-Pyruvoyltetrahydropterin → NADP + 6-Lactoyl-5,6,7,8-tetrahydropterin in the cytosol. 6-Lactoyl-5,6,7,8-tetrahydropterin:NADP+ 2'-oxidoreductase (EC 1.1.1.153), encoded by Cyan8802_0938.
- NADP + Tetrahydrobiopterin ⇌ H+ + NADPH + 6-Lactoyl-5,6,7,8-tetrahydropterin in the cytosol. Tetrahydrobiopterin:NADP+ oxidoreductase (EC 1.1.1.153), encoded by Cyan8802_0938.
- 3 H2O + 7,8-Dihydroneopterin 3'-triphosphate → 2 H+ + 3 Phosphate + Dihydroneopterin in the cytosol. 2-Amino-4-hydroxy-6-(erythro-1,2,3-trihydroxypropyl) (EC 3.1.3.1), encoded by Cyan8802_2010.
- Dihydroneopterin → 6-hydroxymethyl dihydropterin + Glycolaldehyde in the cytosol. 2-Amino-4-hydroxy-6-(D-erythro-1,2,3-trihydroxypropyl)-7,8- (EC 4.1.2.25), encoded by Cyan8802_0457.
- ABEE + 6-hydroxymethyl dihydropterin → H2O + Dihydropteroate in the cytosol. 2-Amino-4-hydroxy-6-hydroxymethyl-7,8-dihydropteridine:4- (EC 2.5.1.15), encoded by Cyan8802_2404.
- L-Glutamate + ATP + Dihydropteroate → H+ + ADP + Phosphate + Dihydrofolate in the cytosol. 7,8-dihydropteroate:L-glutamate ligase (ADP-forming) (EC 6.3.2.12), encoded by Cyan8802_0203.
- ATP + 6-hydroxymethyl dihydropterin → AMP + 2-Amino-4-hydroxy-6-hydroxymethyl-7-8-dihydropteridinediphosphate in the cytosol. ATP:2-amino-4-hydroxy-6-hydroxymethyl-7,8-dihydropteridine (EC 2.7.6.3), encoded by Cyan8802_1465.
- ABEE + 2-Amino-4-hydroxy-6-hydroxymethyl-7-8-dihydropteridinediphosphate → PPi + Dihydropteroate in the cytosol. 2-Amino-4-hydroxy-6-hydroxymethyl-7,8-dihydropteridine- (EC 2.5.1.15), encoded by Cyan8802_2404.
- L-Glutamine + Chorismate → L-Glutamate + ADC in the cytosol. chorismate:L-glutamine aminotransferase (EC 2.6.1.85), encoded by Cyan8802_2324 and Cyan8802_3230.
- L-Glutamate + ATP + Tetrahydrofolate → H+ + ADP + Phosphate + THF-L-glutamate in the cytosol. Tetrahydrofolate:L-glutamate gamma-ligase (ADP-forming) (EC 6.3.2.17), encoded by Cyan8802_0586 and Cyan8802_0585 and Cyan8802_0584 and (Cyan8802_2038 or Cyan8802_3891).
- ADC → Pyruvate + H+ + ABEE in the cytosol. 4-amino-4-deoxychorismate pyruvate-lyase (EC 4.1.3.38), encoded by Cyan8802_4367.
- H2O + 7,8-Dihydroneopterin 3'-triphosphate → PPi + Dihydroneopterin phosphate in the cytosol. Dihydroneopterin triphosphate pyrophosphatase (EC 3.6.1.-), encoded by Cyan8802_2930.
- H2O + Dihydroneopterin phosphate → H+ + Phosphate + Dihydroneopterin in the cytosol. Dihydroneopterin monophosphate dephosphorylase (EC 3.6.1.-), encoded by Cyan8802_2930.
- H+ + NADPH + Dihydrobiopterin → NADP + Tetrahydrobiopterin in the cytosol. NADPH:6,7-dihydropteridine oxidoreductase (EC 1.5.1.34), encoded by Cyan8802_0106.
- NADH + H+ + Dihydrobiopterin → NAD + Tetrahydrobiopterin in the cytosol. NADH:6,7-dihydropteridine oxidoreductase (EC 1.5.1.34), encoded by Cyan8802_0106.

Subsystem: Folate biosynthesis